Coordination Complexes
Bos taurus, Comparative Toxicogenomics Database, MeSH D056831

Coordination Complexes binds to protein:
- ALB (PMID 22354161)

Interactions in context:
- Coordination Complexes binds to and results in increased cleavage of ALB protein (PMID 24595529)

Effects on cell and tissue processes:
- Coordination Complexes results in increased apoptotic DNA fragmentation, in MCF-7 Cells (PMID 24595529)
- Coordination Complexes binds to and results in increased cell death, in MCF-7 Cells (PMID 24595529)
- Coordination Complexes binds to and results in decreased cell population proliferation, in MCF-7 Cells (PMID 24595529)
